Operon: lysC
Organism: Escherichia coli K-12 MG1655
Source: RegulonDB 14.5
Location: 4231884-4233233, reverse strand
Promoter sequences: the transcription start is the capital letter

Genes in order:
1. lysC (b4024): aspartate kinase III

Transcription units:
- lysC, from promoter lysCp1 (sigma70), start -306 from lysC, sequence atgaaaaatccgcatgaccccatcgttgacaaccgccccgctcaccctttatttataaatGtactacctgcgctagcgcag; activated by ArgP; ends at a mapped terminator. Weak evidence, PMID 38253429, 18502871.
- lysC, from promoter lysCp2 (sigma70), start -383 from lysC, sequence ccgttagcgtaatgttgagtgtaaacccttagcgcagtgaagcatttattagctgaactaCtgaccgccaggagtggatga; ends at a mapped terminator. Weak evidence, PMID 38253429, 18502871.
